EC 1.14.14.26: 24-hydroxycholesterol 7alpha-hydroxylase (BRENDA)
Reaction: (24S)-cholest-5-ene-3beta,24-diol + [reduced NADPH-hemoprotein reductase] + O2 = (24S)-cholest-5-ene-3beta,7alpha,24-triol + [oxidized NADPH-hemoprotein reductase] + H2O
Class: Oxidoreductases > Acting on paired donors, with incorporation or reduction of molecular oxygen > With reduced flavin or flavoprotein as one donor, and incorporation of one atom of oxygen into the other donor
Synonyms: 24-hydroxycholesterol 7alpha-monooxygenase, Cyp39a1, CYP39A1 oxysterol 7alpha-hydroxylase, oxysterol 7alpha-hydroxylase CYP39A1
KEGG pathways: Primary bile acid biosynthesis

Li-Hawkins, J.; Lund, E.G.; Bronson, A.D.; Russell, D.W. Expression cloning of an oxysterol 7alpha-hydroxylase selective for 24-hydroxycholesterol (2000), J. Biol. Chem., 275, 16543-16549.
Organisms: Homo sapiens, Mus musculus
Protein: Cyp39a1 (Q9JKJ9) [Mus musculus]
Substrates and products: (24R)-cholest-5-ene-3beta,24-diol + NADPH + H+ + O2 -> (24R)-cholest-5-ene-3beta,7alpha,24-triol + NADP+ + H2O (activity is largely restricted to 24-hydroxycholesterol) [Homo sapiens, Mus musculus]
Source tissue: liver [Homo sapiens]; liver (sexually dimorphic expression pattern, higher expression in female than in male) [Mus musculus]
Names used: 24-hydroxycholesterol 7alpha-monooxygenase [Homo sapiens, Mus musculus]; Cyp39a1 [Homo sapiens, Mus musculus]; CYP39A1 oxysterol 7alpha-hydroxylase [Homo sapiens, Mus musculus]

Ikeda, H.; Ueda, M.; Ikeda, M.; Kobayashi, H.; Honda, Y. Oxysterol 7alpha-hydroxylase (CYP39A1) in the ciliary nonpigmented epithelium of bovine eye (2003), Lab. Invest., 83, 349-355.
Organisms: Bos taurus
Substrates and products: (24R)-cholest-5-ene-3beta,24-diol + NADPH + H+ + O2 -> (24R)-cholest-5-ene-3beta,7alpha,24-triol + NADP+ + H2O (activity is largely restricted to 24-hydroxycholesterol)
Cofactors: NADPH
Source tissue: epithelium (ciliary nonpigmented of eye); eye (ciliary nonpigmented epithelium)
Subunits: x * 44000, SDS-PAGE
Molecular weight: 44000 Da (x * 44000, SDS-PAGE)
Names used: Cyp39a1; oxysterol 7alpha-hydroxylase CYP39A1